riociguat
Homo sapiens, Comparative Toxicogenomics Database, MeSH C542595

Riociguat results in increased activity of protein:
- KCNK3 (PMID 30365877)

Interactions in context:
- CYP1A1 protein results in increased metabolism of riociguat (PMID 30950278)
- KCNK3 protein mutant form results in decreased susceptibility to riociguat (PMID 30365877)
